suppressor of cytokine signaling 2
KEGG ortholog K04695
Symbol: SOCS2, CIS2

[Pathways]
JAK-STAT signaling pathway (map04630)
map04900 (map04900)
Insulin signaling pathway (map04910)
Prolactin signaling pathway (map04917)
Type II diabetes mellitus (map04930)
Growth hormone synthesis, secretion and action (map04935)

[Functional classification]
KEGG Orthology (KO) > Brite Hierarchies > Protein families: genetic information processing > Ubiquitin system
Ubiquitin system > Ubiquitin ligases (E3) > Multi subunit type E3 > Cul5 complex > Target recognizing subunit

[Genes in model organisms]
Homo sapiens (human): SOCS2
Mus musculus (house mouse): Socs2
Rattus norvegicus (rat): Socs2
Danio rerio (zebrafish): socs2

[References]
Minamoto S et al. Cloning and functional analysis of new members of STAT induced STAT inhibitor (SSI) family: SSI-2 and SSI-3. Biochem Biophys Res Commun 237:79-83 (1997) PMID:9266833
Iglesias-Gato D et al. SOCS2 mediates the cross talk between androgen and growth hormone signaling in prostate cancer. Carcinogenesis 35:24-33 (2014) doi:10.1093/carcin/bgt304
